Pathway: N-acetylmuramate degradation
Organism: Klebsiella aerogenes (Enterobacter aerogenes)

Class: Amino-sugar metabolism

Member: N-acetylmuramic acid 6-phosphate etherase, gene murQ, UniProt Q8GC81, EC 4.2.1.126
  N-acetyl-D-muramate 6-phosphate + H2O = N-acetyl-D-glucosamine 6-phosphate + (R)-lactate [RHEA:26410]
  Function: Specifically catalyzes the cleavage of the D-lactyl ether substituent of MurNAc 6-phosphate, producing GlcNAc 6-phosphate and D-lactate. Together with AnmK, is also required for the utilization of anhydro-N-acetylmuramic acid (anhMurNAc) either imported from the medium or derived from its own cell wall murein, and thus plays a role in cell wall recycling.
  Evidence for the pathway: by sequence model
